Tin
Rattus norvegicus, Comparative Toxicogenomics Database, MeSH D014001

Effects on cell and tissue processes:
- [tributyltin affects import into cell] which results in increased uptake of Tin, in Testis (PMID 28707438)
- [tributyltin results in decreased metal ion homeostasis] which results in increased abundance of Tin, in Serum (PMID 28161095)
- [tributyltin results in decreased metal ion homeostasis] which results in increased abundance of Tin, in Ovary (PMID 28161095)
